Reaction: NADH (MNXM10) + 2 CO2 (MNXM13) + 2 a reduced ferredoxin [iron-sulfur] cluster (MNXM169) + H(+) (MNXM1) = 2 an oxidized ferredoxin [iron-sulfur] cluster (MNXM178) + 2 formate (MNXM39) + NAD(+) (MNXM8)
Mass and charge balanced.
Compounds:
- NADH (MNXM10; chebi:57945), C21H27N7O14P2, charge -2, SMILES NC(=O)C1=CN([C@@H]2O[C@H](COP(=O)([O-])OP(=O)([O-])OC[C@H]3O[C@@H](N4C=NC5=C4N=CN=C5N)[C@H](O)[C@@H]3O)[C@@H](O)[C@H]2O)C=CC1
- CO2 (MNXM13; chebi:16526), CO2, charge 0, SMILES O=C=O
- a reduced ferredoxin [iron-sulfur] cluster (MNXM169; metacycM:Reduced-ferredoxins), Fe2S2*8, charge 1, SMILES [*][*][Fe+2]1([*][*])[S-2][Fe+3]([*][*])([*][*])[S-2]1
- H(+) (MNXM1; mnx:PROTON), H, charge 1, SMILES [H+]
- an oxidized ferredoxin [iron-sulfur] cluster (MNXM178; metacycM:Oxidized-ferredoxins), Fe2S2*8, charge 2, SMILES [*][*][Fe+3]1([*][*])[S-2][Fe+3]([*][*])([*][*])[S-2]1
- formate (MNXM39; chebi:15740), CHO2, charge -1, SMILES [H]C(=O)[O-]
- NAD(+) (MNXM8; chebi:57540), C21H26N7O14P2, charge -1, SMILES NC(=O)C1=CC=C[N+]([C@@H]2O[C@H](COP(=O)([O-])OP(=O)([O-])OC[C@H]3O[C@@H](N4C=NC5=C4N=CN=C5N)[C@H](O)[C@@H]3O)[C@@H](O)[C@H]2O)=C1

The same reaction in each source database:
- KEGG: 2 Formate + NAD+ + 2 Oxidized ferredoxin <=> 2 CO2 + NADH + H+ + 2 Reduced ferredoxin
- MetaCyc: 2 formate + NAD+ + 2 an oxidized ferredoxin [iron-sulfur] cluster <=> 2 CO2 + NADH + H+ + 2 a reduced ferredoxin [iron-sulfur] cluster

Names: formate:NAD+, ferredoxin oxidoreductase; formate dehydrogenase (NAD(+), ferredoxin)
EC numbers: 1.17.1.11 (formate dehydrogenase (NAD(+), ferredoxin))
Source identifiers: KEGG R11818, MetaCyc RXN-16835
MetaNetX MNXR120421
